Automatic matches of the figure's words to Homo sapiens gene names (unchecked): CD36, ACSS2, ACSS3, ACSL3, FABP3, FASN, ACACA, FADS1, FADS2, GPAM, SCD, LPIN2, PLIN2, PLIN5, DGAT1, XDH, BTN2A1, ELOVL1

Caption: Lipid synthesis pathway in porcine mammary gland. Note: LCFA the enter porcine mammary gland, facilitated by transport proteins (mainly CD36), and are converted into their activated form LC-acyl-CoA, with the help of ACSL. Cytosolic LC-acyl-CoA is transported to the endoplasmic reticulum membrane by FABP3 and esterified there to glycerol-3-phosphate to produce LPA by GPAM. In the endoplasmic reticulum, PA can be hydrolyzed with LPIN to form DAG, which then is acylated to form TAG by DGAT. Newly-formed TAG forms cytoplasmic lipid droplets in the ER membrane via incorporation. The cytoplasmic lipid droplets are then transported to the apical membrane, and eventually released into porcine milk. A series of enzymes are required to facilitate this process, of which FASN and ACACA are considered the crucial enzymes of cellular fatty acid de novo synthesis. ACACA carboxylates acetyl-CoA to form malonyl-CoA, which is further converted by FASN to fatty acids (C ≤ 16). The synthesized fatty acids then participate in TAG formation. After the initation of lactation, mRNA of enzymes is increased 5-fold or more are shown in light purple; those increasing 2-fold or more are colored light red, and those expression increase or decrease less than 2-fold are shown in light gray. Abbreviations: ACACA, acetyl-CoA carboxylase alpha; ACSL3, acyl-CoA synthetase long-chain family member 3; ACSS2, acyl-CoA synthetase short-chain family member 2; AGPAT6, 1-acyl-sn-glycerol-3-phosphate acyltransferase 6; CD36, fatty acid translocase/CD36; CLD, cytoplasmic lipid droplet; DAG, diacylglycerol; DGAT1, diacylglycerol acyltransferase 1; FABP3, fatty acid binding protein 3; FASN, fatty acid synthase; GPAM, glycerol-3-phosphate acyltransferase, mitochondrial; LCFA, long chain fatty acid; LPA, lysophosphatidic acid; LPIN2, lipin 2; MFG, milk fat globule; PA, phosphatidic acid; PLIN2, perilipin 2; PPARγ, peroxisome proliferator-activated receptor γ; SCFA, short chain fatty acid; SCD, stearoyl-CoA desaturase; TAG, triacylglycerol
Paper: Recent progress of porcine milk components and mammary gland function. Shihai Zhang, et al. J Anim Sci Biotechnol. 2018;9:77. PMC6196465, Fig. 5
Pathway figure: Lipid synthesis pathway in porcine mammary gland
